RING-type E3 ligases: Master manipulators of E2 ubiquitin-conjugating enzymes and ubiquitination
RING-type E3 ligases: Master manipulators of E2 ubiquitin-conjugating enzymes and ubiquitination. Meredith B. Metzger, et al. Biochim Biophys Acta. ;1843(1):47-60. PMC4109693, F1

Protein ubiquitination requires the sequential action of three classes of enzymes. First, ubiquitin (Ub) is activated in an ATP-dependent manner by ubiquitin-activating enzyme (E1). In this step, the C-terminus of ubiquitin is linked by a thioester bond to the active site Cys of E1 (E1~Ub). Ubiquitin is then transthiolated to the active site Cys of a ubiquitin-conjugating enzyme (E2), generating an E2~Ub thioester. Ubiquitin protein ligases (E3) interact with both E2~Ub and the substrate to which ubiquitin is to be transferred, thus providing much of the specificity in the ubiquitin system. HECT-type E3s function as covalent intermediates in the ubiquitination pathway as ubiquitin is first transferred to the active site Cys of E3 via a transthiolation before conjugation to substrate. RING-type E3s instead mediate the transfer of ubiquitin directly from E2~Ub to substrate. Ubiquitination generally occurs on primary amines (Lys, and, less frequently, a free N-terminus) as a consequence of nucleophillic attack on the E2~Ub linkage, resulting in stable isopeptide (or peptide) linkages with the C-terminus of ubiquitin. Monoubiquitination plays diverse roles in processes such as DNA repair, protein trafficking, and transcription [], and recent findings have demonstrated that multi-monoubiquitination can also target proteins for proteasomal degradation [, ]. Alternatively, ubiquitin can be transferred to one of the seven Lys (K) or the N-terminal Met of ubiquitin molecules [] (PDB 1UBQ) that are already substrate-linked, generating multi- or poly-ubiquitin chains. To a large extent, the nature of the ubiquitin linkages specifies the fate and function of the modified protein. For example, chains of four or more ubiquitins linked through K48 efficiently target proteins for proteasomal degradation []. Similarly, K11-linked chains are integral to proteasomal targeting of anaphase-promoting complex/cyclosome (APC/C) substrates [] and chains linked through other lysines may also play a role in proteasomal targeting [, ]. K63-linked and linear ubiquitin chains are implicated in non-proteasomal aspects of NF-κB signaling []. K63-linked chains and mono-ubiquitination are also implicated in DNA repair and the targeting of cell surface and endocytic proteins for lysosomal degradation [, ].
